Tissue resident cell activation leads to Increased Pro-inflammatory mediators
Key event relationship 1763, AOP-Wiki
Upstream event: Tissue resident cell activation
Downstream event: Increased Pro-inflammatory mediators

Taxa (evidence): human (high), rat (high)
Life stages: All life stages (high)
Sex: Unspecific (high)

Part of:
- Protein Alkylation leading to Liver Fibrosis (AOP 38)
- Increased DNA damage leading to increased risk of breast cancer (AOP 293)
- Increased reactive oxygen and nitrogen species (RONS) leading to increased risk of breast cancer (AOP 294)

Description:
LIVER:
Following activation the liver resident macrophages, Kupffer cells (KCs), become a major source for inflammatory mediators including cytokines, chemokines, lysosomal, and proteolytic enzymes and for reactive oxygen species (ROS) and also the main source for TGF-β1, the most potent profibrogenic cytokine. [Luckey and Petersen 2001; Winwood and Arthur 1993]
Expressed TNF-α (Tumor Necrosis Factor -alpha), TRAIL (TNF-related apoptosis-inducing ligand), and FasL (Fas Ligand) are pro-inflammatory active and also capable of inducing death receptor-mediated apoptosis in hepatocytes.
Activated KCs are an important source of ROS like superoxide (generated by NADPH oxidase (NOX). KCs express TNF-α, IL-1 (Interleukin-1) and MCP-1 (monocyte-chemoattractant protein-1), all being mitogens and chemoattractants for HSCs and induce the expression of platelet-derived growth factor (PDGF) receptors on hepatic stellate cells (HSCs) which further enhances HSCs proliferation. [Kamimura and Tsukamoto, 1995; Li et al.,2008; Kolios et al., 2006; Bataller and Brenner, 2005; Lee and Friedman,2011; Brenner,2009, Fujiwara and Kobayashi, 2005; Kirkham, 2007; Reuter et al., 2010

Biological plausibility:
LIVER:
The functional relationship between these KEs is consistent with biological knowledge. [Kamimura and Tsukamoto, 1995; Li et al.,2008; Kolios et al., 2006; Bataller and Brenner, 2005; Lee and Friedman,2011; Guo and Friedman, 2007; Brenner,2009, Fujiwara and Kobayashi, 2005; Kirkham, 2007; Reuter et al., 2010]

Empirical evidence:
LIVER:
Cytokine release is one of the features that define KC activation and there is sound empirical evidence for this KER. Experimental studies have shown enhanced cytokine gene expression by KCs in evolution of experimental liver injury. Northern blot analysis of freshly isolated KCs showed enhanced mRNA expression of three acute phase cytokines by the hepatic resident macrophages, TNF-α, IL-6 and TGF-β. [Kamimura and Tsukamoto, 1995; De Bleser et al., 1997; Chu et al., 2013]
Experiments by Matsuoka and Tsukamoto already 1990 showed that KCs isolated from rat liver with alcoholic fibrosis express and release TGF-β1 and that this cytokine is largely responsible for the KC-conditioned medium-induced stimulation of collagen formation by HSCs. [Matsuoka and Tsukamoto, 1990]

Taxonomic applicability:
LIVER:
Human [Bataller and Brenner, 2005; Kolios et al., 2006]
Rat [De Bleser et al., 1997]

References:
LIVER:
- Bataller, R. and D.A. Brenner (2005), Liver Fibrosis, J.Clin. Invest, vol. 115, no. 2, pp. 209-218.
- Brenner, D.A. (2009), Molecular Pathogenesis of Liver Fibrosis, Trans Am Clin Climatol Assoc, vol. 120, pp. 361–368.
- Chu, P.S. et al. (2013), C-C motif chemokine receptor 9 positive macrophages activate hepatic stellate cells and promote liver fibrosis in mice, Hepatology, vol. 58, no. 1, pp. 337-350.
- De Bleser, P.J. et al. (1997), Transforming growth factor-beta gene expression in normal and fibrotic rat liver, J Hepatol, vol. 26, no. 4, pp. 886-893.
- Fujiwara, N. and K. Kobayashi (2005), Macrophages in inflammation, Curr Drug Targets Inflamm Allergy, vol. 4, no. 3, pp. 281-286.
- Guo, J. and S. L. Friedman (2007), Hepatic fibrogenesis, Semin Liver Dis, vol. 27, no. 4, pp. 413-426.
- Kamimura, S. and H. Tsukamoto (1995), Cytokine gene expression by Kupffer cells in experimental alcoholic liver disease, Hepatology, vol. 22, no. 4, pp. 1304-1309.
- Kirkham, P. (2007), Oxidative stress and macrophage function: a failure to resolve the inflammatory response, Biochem Soc Trans, vol. 35, no. 2, pp. 284-287.
- Kolios, G., V. Valatas and E. Kouroumalis (2006), Role of Kupffer cells in the pathogenesis of liver disease, World J.Gastroenterol, vol. 12, no. 46, pp. 7413-7420.
- Lee, U.E. and S.L. Friedman (2011), Mechanisms of Hepatic Fibrogenesis, Best Pract Res Clin Gastroenterol, vol. 25, no. 2, pp. 195-206.
- Li, Jing-Ting et al. (2008), Molecular mechanism of hepatic stellate cell activation and antifibrotic therapeutic strategies, J Gastroenterol, vol. 43, no. 6, pp. 419–428.
- Luckey, S.W., and D.R. Petersen (2001), Activation of Kupffer cells during the course of carbon tetrachloride-induced liver injury and fibrosis in rats, Exp Mol Pathol, vol. 71, no. 3, pp. 226-240
- Matsuoka, M. and H. Tsukamoto, (1990), Stimulation of hepatic lipocyte collagen production by Kupffer cell-derived transforming growth factor beta: implication for a pathogenetic role in alcoholic liver fibrogenesis, Hepatology, vol. 11, no. 4, pp. 599-605.
- Reuter, S. et al. (2010), Oxidative stress, inflammation, and cancer: how are they linked? Free Radic Biol Med, vol. 49, no. 11, pp. 1603-1616.
- Winwood, P.J., and M.J. Arthur (1993), Kupffer cells: their activation and role in animal models of liver injury and human liver disease, Semin Liver Dis, vol. 13, no. 1, pp. 50-59.